Organism: Brucella suis biovar 1 (strain 1330)

Member: Ubiquinone/menaquinone biosynthesis C-methyltransferase UbiE, gene ubiE (BRA1066), UniProt Q8FUZ3, EC 2.1.1.163, 2.1.1.201
  a 2-demethylmenaquinol + S-adenosyl-L-methionine = a menaquinol + S-adenosyl-L-homocysteine + H(+) [RHEA:42640]
  a 2-methoxy-6-(all-trans-polyprenyl)benzene-1,4-diol + S-adenosyl-L-methionine = a 5-methoxy-2-methyl-3-(all-trans-polyprenyl)benzene-1,4-diol + S-adenosyl-L-homocysteine + H(+) [RHEA:28286]
  Function: Methyltransferase required for the conversion of demethylmenaquinol (DMKH2) to menaquinol (MKH2) and the conversion of 2-polyprenyl-6-methoxy-1,4-benzoquinol (DDMQH2) to 2-polyprenyl-3-methyl-6-methoxy-1,4-benzoquinol (DMQH2).
  Evidence for the pathway: by sequence model
Member: Ubiquinone biosynthesis O-methyltransferase, gene ubiG (BR1872), UniProt Q8FYK0, EC 2.1.1.222, 2.1.1.64
  a 3-demethylubiquinol + S-adenosyl-L-methionine = a ubiquinol + S-adenosyl-L-homocysteine + H(+) [RHEA:44380]
  a 3-(all-trans-polyprenyl)benzene-1,2-diol + S-adenosyl-L-methionine = a 2-methoxy-6-(all-trans-polyprenyl)phenol + S-adenosyl-L-homocysteine + H(+) [RHEA:31411]
  Evidence for the pathway: by sequence model

Pathway: ubiquinone biosynthesis (cofactor biosynthesis) in Brucella suis biovar 1 (strain 1330).
